GIT1 (SGD:S000000695)
Organism: Saccharomyces cerevisiae S288C
Type: Gene Ontology causal activity model

Annotated activities:
- GIT1 has glycerol-3-phosphate transmembrane transporter activity [PMID 20133652]
- GIT1 has glycerophosphodiester transmembrane transporter activity [PMID 16924500]
- GIT1 acts in transmembrane transport [PMID 9691030]
- GIT1 acts in glycerol-3-phosphate transmembrane transport [PMID 20133652]
- GIT1 acts in glycerophosphodiester transmembrane transport [PMID 9691030]
Other statements:
- GIT1 (located in cell periphery) [PMID 26928762]
- GIT1 (located in fungal-type vacuole) [PMID 26928762]
- GIT1 (located in plasma membrane) [PMID 16924500]